kinesin-5
Class: protein
Family: Kinesins
Genes: human KIF11; mouse Kif11; rat Kif11

Ligands:
AZD4877 (inhibitor, inhibition; pIC50 8.7; human; PMID 21899292)